MNXR115969: HYDROHEX-RXN.c

Reaction: (13S)-hydroperoxy-(9Z,11E)-octadecadienoate (MNXM1104179) = 12-oxo-(9Z)-dodecenoate (MNXM114262) + hexanal (MNXM8718)
Mass and charge balanced.
Compounds:
- (13S)-hydroperoxy-(9Z,11E)-octadecadienoate (MNXM1104179; chebi:57466), C18H31O4, charge -1, SMILES CCCCC[C@@H](/C=C/C=C\CCCCCCCC(=O)[O-])OO
- 12-oxo-(9Z)-dodecenoate (MNXM114262; chebi:233515), C12H19O3, charge -1, SMILES O=CC/C=C\CCCCCCCC(=O)[O-]
- hexanal (MNXM8718; chebi:88528), C6H12O, charge 0, SMILES CCCCCC=O
EC numbers: 4.2.1.M17; 4.2.1.M19

The same reaction in each source database:
- MetaCyc HYDROHEX-RXN: (13S)-HPODE => (9Z)-traumatin + 1-hexanal
- ModelSEED rxn19911 (HYDROHEX-RXN.c): 13(S)-HPODE = 12-Oxo-9(Z)-dodecenoic acid + hexanal
- ModelSEED rxn19912 (HYDROHEX-RXN.d): 13(S)-HPODE = 12-Oxo-9(Z)-dodecenoic acid + hexanal
